MNXR184053: reaction in the MetaNetX namespace

Reaction: 6-phospho-beta-D-glucosyl-(1->4)-beta-D-glucose (MNXM1107797) [side 1] + Protein-Histidines (MNXM680853) [side 1] = 3 H(+) (MNXM1) [side 1] + N(pros)-phospho-L-histidine residue (MNXM726468) [side 1] + D-cellobiose (MNXM726888) [side 2]
Mass and charge balanced. Transport between compartments.

The same reaction in each source database:
- ModelSEED rxn41436: CELB [outside] + PTSH-PHOSPHORYLATED [inside] = Protein-Histidines [inside] + CPD-15978 [inside]
